Recon 2: Cysteine Metabolism
Organism: Homo sapiens
3 reactions and 4 genes.

1. L-serine ammonia-lyase Glycine, serine and threonine metabolism EC:4.3.1.17
   L-serine → Ammonium + pyruvate  (cytosol)
   Genes: SDS
   Evidence: PMID 4433562

2. L-Cysteine L-homocysteine-lyase (deaminating) Cysteine metabolism EC:4.4.1.1
   Water + L-cysteine ⇌ Ammonium + proton + pyruvate + hydrosulfide  (cytosol)
   Genes: CTH
   Evidence: PMID 10212249, 629532

3. 3-Mercaptopyruvate:cyanide sulfurtransferase Cysteine metabolism EC:2.8.1.2
   proton + Sulfite + 3-mercaptopyruvate → pyruvate + hydroxidodioxidosulfidosulfate(1-)  (cytosol)
   Genes: MPST or TST
   Evidence: PMID 1953758, 851908

Genes: SDS, CTH, MPST, TST